HAPLN1: pathway-derived functional interactions
Reactome functional interaction network. Organism: Homo sapiens.

HAPLN1 is functionally linked, without direction, to [same complex, shared input] ACAN.